EC 1.14.19.68: (S)-canadine synthase

Other names: (S)-tetrahydroberberine synthase; (S)-tetrahydrocolumbamine oxidase (methylenedioxy-bridge-forming); CYP719A
Class: Oxidoreductases (EC 1.-.-.-) > Acting on paired donors, with incorporation or reduction of molecular oxygen. The oxygen incorporated need not be derived from O2 (EC 1.14.-.-) > With oxidation of a pair of donors resulting in the reduction of molecular oxygen to two molecules of water (EC 1.14.19.-)
Reaction catalysed:
- (S)-tetrahydrocolumbamine + reduced [NADPH--hemoprotein reductase] + O2 = (S)-canadine + oxidized [NADPH--hemoprotein reductase] + 2 H2O + H(+)
Rhea reactions: (S)-tetrahydrocolumbamine + reduced [NADPH--hemoprotein reductase] + O2 = (S)-canadine + oxidized [NADPH--hemoprotein reductase] + 2 H2O + H(+) (RHEA:21456)
Comments:
- A cytochrome P450 (heme-thiolate) protein found in plants.
- The enzyme catalyzes an oxidative reaction that does not incorporate oxygen into the product.
- Oxidation of the methoxyphenol group of the alkaloid tetrahydrocolumbamine results in the formation of the methylenedioxy bridge of canadine.
- Formerly EC 1.1.3.36 and EC 1.14.21.5.
Cofactors recorded on its proteins: heme (4)
Pathways recorded on its proteins:
- Alkaloid biosynthesis (2)

Swiss-Prot proteins (4 in 4 organisms):
- Argemone mexicana (Mexican prickly poppy): CYP719A13 (B1NF19)
- Coptis japonica (Japanese goldthread): CYP719A1 (Q948Y1)
- Eschscholzia californica (California poppy): CYP719A3 (Q50LH4)
- Papaver somniferum (Opium poppy): CYP719A21 (I3QBP4)
